Organism: Bifidobacterium animalis subsp. lactis (strain AD011)

Sub-pathway: AMP from adenine
Step 1 of 1: Adenine phosphoribosyltransferase, gene apt (BLA_1339), UniProt B8DUE5, EC 2.4.2.7
  AMP + diphosphate = 5-phospho-alpha-D-ribose 1-diphosphate + adenine [RHEA:16609]
  Location: Cytoplasm
  Evidence for the pathway: by sequence model

Pathway: AMP biosynthesis via salvage pathway (purine metabolism) in Bifidobacterium animalis subsp. lactis (strain AD011).
